MNXR104465: Sulfate transport via oxalate countertransport (2:1)

Reaction: oxalate (MNXM291) [side 1] + 2 sulfate (MNXM58) [side 2] = oxalate (MNXM291) [side 2] + 2 sulfate (MNXM58) [side 1]
Mass and charge balanced. Transport between compartments.
Compounds:
- oxalate (MNXM291; chebi:30623), C2O4, charge -2, SMILES O=C([O-])C(=O)[O-]
- sulfate (MNXM58; chebi:16189), O4S, charge -2, SMILES O=S(=O)([O-])[O-]

The same reaction in each source database:
- BiGG SO4OXAtex2 (Sulfate transport via oxalate countertransport (2:1)): 2 Sulfate [cytosol] + Oxalate [extracellular] = Oxalate [cytosol] + 2 Sulfate [extracellular]
- VMH SO4OXAtex2: oxalate(2-) [cytosol] + 2 sulfate [extracellular] => oxalate(2-) [extracellular] + 2 sulfate [cytosol]
